Organism: Saccharomyces cerevisiae S288C
General function: receptor transactivation
Specific function: Receptor for the peptide pheromone alpha factor, the mating factor of yeast.

Pathways
Stress-activated signalling pathways: pheromone stress test 1 (PW012843)

Gene Ontology
Function: receptor transactivation; G-protein coupled receptor homodimeric complex; integral component of plasma membrane; mating-type alpha-factor pheromone receptor activity; pheromone binding; cell projection assembly; cytogamy; pheromone-dependent signal transduction involved in conjugation with cellular fusion; positive regulation of conjugation with cellular fusion; protein homooligomerization

Protein: Pheromone alpha factor receptor (STE2, YFL026W, UniProt D6VTK4)